Ortholog: calcium and integrin-binding protein 2
KEGG ortholog K23837
Symbol: CIB2

[Pathways]
Cadherin signaling (map04519)

[Diseases]
Deafness, autosomal recessive (H00605)

[Functional classification]
KEGG Orthology (KO) > Brite Hierarchies > Protein families: signaling and cellular processes > Cilium and associated proteins
KEGG Orthology (KO) > Brite Hierarchies > Protein families: signaling and cellular processes > Domain-containing proteins not elsewhere classified
Cilium and associated proteins > Primary cilia and associated proteins > USH complex and associated proteins
Domain-containing proteins not elsewhere classified > EF-hand domain-containing proteins > Calcium binding proteins

[Genes in model organisms]
Homo sapiens (human): CIB2
Mus musculus (house mouse): Cib2
Drosophila melanogaster (fruit fly): Cib2
Caenorhabditis elegans (nematode): calm-1
Rattus norvegicus (rat): Cib2
Danio rerio (zebrafish): cib2

[References]
Seki N et al. Structure, expression profile and chromosomal location of an isolog of DNA-PKcs interacting protein (KIP) gene. Biochim Biophys Acta 1444:143-7 (1999) PMID:9931475
